RHEA:78475: a 5'-end (N(7)-methyl 5'-triphosphoguanosine)-ribonucleoside in snoRNA + S-adenosyl-L-methionine = a 5'-end (N(2),N(7)-dimethyl 5'-triphosphoguanosine)-ribonucleoside in snoRNA + S-adenosyl-L-homocysteine + H(+)

Left side:
- a 5'-end (N(7)-methyl 5'-triphosphoguanosine)-ribonucleoside in snoRNA: GENERIC:19086; reactive part a 5'-(N(7)-methyl 5'-triphosphoguanosine)-ribonucleoside residue (CHEBI:156461)
- S-adenosyl-L-methionine [S-adenosyl-L-methionine zwitterion]: CHEBI:59789; formula C15H23N6O5S, charge 1; SMILES C[S+](CC[C@H]([NH3+])C(=O)[O-])C[C@H]1O[C@@H](n2cnc3c(N)ncnc32)[C@H](O)[C@@H]1O
Right side:
- a 5'-end (N(2),N(7)-dimethyl 5'-triphosphoguanosine)-ribonucleoside in snoRNA: GENERIC:19088; reactive part a 5'-(N(2),N(7)-dimethyl 5'-triphosphoguanosine)-ribonucleoside residue (CHEBI:172880)
- S-adenosyl-L-homocysteine [S-adenosyl-L-homocysteine zwitterion]: CHEBI:57856; formula C14H20N6O5S, charge 0; SMILES Nc1ncnc2c1ncn2[C@@H]1O[C@H](CSCC[C@H]([NH3+])C(=O)[O-])[C@@H](O)[C@H]1O
- H(+) [hydron]: CHEBI:15378; formula H, charge 1; SMILES [H+]
Reaction SMILES (left to right): *O[C@H]1[C@@H](O)[C@H](*)O[C@@H]1COP(=O)([O-])OP(=O)([O-])OP(=O)([O-])OC[C@H]1O[C@@H](N2C=[N+](C)C3=C2N=C(N)NC3=O)[C@H](O)[C@@H]1O.C[S+](CC[C@H]([NH3+])C(=O)[O-])C[C@H]1O[C@@H](N2C=NC3=C2N=CN=C3N)[C@H](O)[C@@H]1O>>*O[C@H]1[C@@H](O)[C@H](*)O[C@@H]1COP(=O)([O-])OP(=O)([O-])OP(=O)([O-])OC[C@H]1O[C@@H](N2C=[N+](C)C3=C2N=C(NC)NC3=O)[C@H](O)[C@@H]1O.NC1=NC=NC2=C1N=CN2[C@@H]1O[C@H](CSCC[C@H]([NH3+])C(=O)[O-])[C@@H](O)[C@H]1O.[H+]
Status: approved, chemically balanced.
Gene Ontology function: GO:0071164 RNA cap trimethylguanosine synthase activity

Enzymes curated in Swiss-Prot (5 proteins, 5 organisms):
- Homo sapiens (Human): TGS1, Trimethylguanosine synthase (Q96RS0; physiological direction left-to-right; experimental; PMID:18775984)
- Saccharomyces cerevisiae (strain ATCC 204508 / S288c) (Baker's yeast): TGS1, Trimethylguanosine synthase (Q12052; physiological direction left-to-right; experimental; PMID:18775984)
- Schizosaccharomyces pombe (strain 972 / ATCC 24843) (Fission yeast): tgs1, Trimethylguanosine synthase (Q09814; physiological direction left-to-right; experimental; PMID:15590684)
- Mus musculus (Mouse): Tgs1, Trimethylguanosine synthase (Q923W1; physiological direction left-to-right; by similarity)
- Rattus norvegicus (Rat): Tgs1, Trimethylguanosine synthase (P85107; physiological direction left-to-right; by similarity)

Literature: PMID:15590684, PMID:18775984
